# ribose 1,5-bisphosphokinase
KEGG ortholog K05774
Symbol: phnN
EC: 2.7.4.23

## Reactions catalysed
* D-Ribose 1,5-bisphosphate + ATP <=> 5-Phospho-alpha-D-ribose 1-diphosphate + ADP (R06836)

## Pathways
* Pentose phosphate pathway (map00030)
* Metabolic pathways (map01100)

## Functional classification
* Enzymes > 2. Transferases > 2.7  Transferring phosphorus-containing groups > 2.7.4  Phosphotransferases with a phosphate group as acceptor > 2.7.4.23  ribose 1,5-bisphosphate phosphokinase

## Genes in model organisms
* Escherichia coli K-12 MG1655: phnN
* Pseudomonas aeruginosa PAO1: PA3373

## Cross-references
* COG: COG3709
* GO: 0033863

## References
* Hove-Jensen B et al. Escherichia coli phnN, encoding ribose 1,5-bisphosphokinase activity (phosphoribosyl diphosphate forming): dual role in phosphonate degradation and NAD biosynthesis pathways. J Bacteriol 185:2793-801 (2003) doi:10.1128/JB.185.9.2793-2801.2003
